Pathway: protoporphyrin-IX biosynthesis
Organism: Rickettsia canadensis (strain McKiel)

Class: Porphyrin-containing compound metabolism

Sub-pathway: coproporphyrinogen-III from 5-aminolevulinate
Step 2 of 4: Porphobilinogen deaminase, gene hemC (A1E_02435), UniProt A8EYJ9, EC 2.5.1.61
  4 porphobilinogen + H2O = hydroxymethylbilane + 4 NH4(+) [RHEA:13185]
  Cofactors: dipyrromethane
  Evidence for the pathway: by sequence model
Step 4 of 4: Uroporphyrinogen decarboxylase, gene hemE (A1E_05675), UniProt A8F0B3, EC 4.1.1.37
  uroporphyrinogen III + 4 H(+) = coproporphyrinogen III + 4 CO2 [RHEA:19865]
  Location: Cytoplasm
  Evidence for the pathway: by sequence model
